Organism: Shigella boydii serotype 4 (strain Sb227)

Member: o-succinylbenzoate synthase, gene menC (SBO_2298), UniProt Q31YJ6, EC 4.2.1.113
  (1R,6R)-6-hydroxy-2-succinyl-cyclohexa-2,4-diene-1-carboxylate = 2-succinylbenzoate + H2O [RHEA:10196]
  Cofactors: a divalent metal cation
  Function: Converts 2-succinyl-6-hydroxy-2,4-cyclohexadiene-1-carboxylate (SHCHC) to 2-succinylbenzoate (OSB).
  Evidence for the pathway: by sequence model
Member: 2-succinyl-5-enolpyruvyl-6-hydroxy-3-cyclohexene-1-carboxylate synthase, gene menD (SBO_2301), UniProt Q31YJ3, EC 2.2.1.9
  isochorismate + 2-oxoglutarate + H(+) = 5-enolpyruvoyl-6-hydroxy-2-succinyl-cyclohex-3-ene-1-carboxylate + CO2 [RHEA:25593]
  Cofactors: Mg(2+), Mn(2+), thiamine diphosphate
  Function: Catalyzes the thiamine diphosphate-dependent decarboxylation of 2-oxoglutarate and the subsequent addition of the resulting succinic semialdehyde-thiamine pyrophosphate anion to isochorismate to yield 2-succinyl-5-enolpyruvyl-6-hydroxy-3-cyclohexene-1-carboxylate (SEPHCHC).
  Evidence for the pathway: by sequence model
Member: 2-succinyl-6-hydroxy-2,4-cyclohexadiene-1-carboxylate synthase, gene menH (SBO_2300), UniProt Q31YJ4, EC 4.2.99.20
  5-enolpyruvoyl-6-hydroxy-2-succinyl-cyclohex-3-ene-1-carboxylate = (1R,6R)-6-hydroxy-2-succinyl-cyclohexa-2,4-diene-1-carboxylate + pyruvate [RHEA:25597]
  Evidence for the pathway: by sequence model

Sub-pathway: menaquinol from 1,4-dihydroxy-2-naphthoate
Step 2 of 2: Ubiquinone/menaquinone biosynthesis C-methyltransferase UbiE, gene ubiE (SBO_3847), UniProt Q31UF3, EC 2.1.1.163, 2.1.1.201
  a 2-demethylmenaquinol + S-adenosyl-L-methionine = a menaquinol + S-adenosyl-L-homocysteine + H(+) [RHEA:42640]
  a 2-methoxy-6-(all-trans-polyprenyl)benzene-1,4-diol + S-adenosyl-L-methionine = a 5-methoxy-2-methyl-3-(all-trans-polyprenyl)benzene-1,4-diol + S-adenosyl-L-homocysteine + H(+) [RHEA:28286]
  Function: Methyltransferase required for the conversion of demethylmenaquinol (DMKH2) to menaquinol (MKH2) and the conversion of 2-polyprenyl-6-methoxy-1,4-benzoquinol (DDMQH2) to 2-polyprenyl-3-methyl-6-methoxy-1,4-benzoquinol (DMQH2).
  Evidence for the pathway: by sequence model

Pathway: menaquinone biosynthesis (quinol/quinone metabolism) in Shigella boydii serotype 4 (strain Sb227).
